Reaction: UDP + validienamycin + H(+) = UDP-alpha-D-glucose + 1,1'-bis-valienamine
Mass and charge balanced.
Compounds:
- UDP (MNXM1102128; chebi:58223), C9H11N2O12P2, charge -3, SMILES O=C1C=CN([C@@H]2O[C@H](COP(=O)([O-])OP(=O)([O-])[O-])[C@@H](O)[C@H]2O)C(=O)N1
- validienamycin (MNXM169407; metacycM:CPD-18792), C20H33NO13, charge 0, SMILES OCC1=C[C@H](N[C@H]2C=C(CO)[C@@H](O)[C@H](O[C@@H]3O[C@H](CO)[C@@H](O)[C@H](O)[C@H]3O)[C@H]2O)[C@H](O)[C@@H](O)[C@@H]1O
- H(+) (MNXM1; mnx:PROTON), H, charge 1, SMILES [H+]
- UDP-alpha-D-glucose (MNXM1364019; chebi:58885), C15H22N2O17P2, charge -2, SMILES O=C1C=CN([C@@H]2O[C@H](COP(=O)([O-])OP(=O)([O-])O[C@H]3O[C@H](CO)[C@@H](O)[C@H](O)[C@H]3O)[C@@H](O)[C@H]2O)C(=O)N1
- 1,1'-bis-valienamine (MNXM165401; metacycM:CPD-18791), C14H23NO8, charge 0, SMILES OCC1=C[C@H](N[C@H]2C=C(CO)[C@@H](O)[C@H](O)[C@H]2O)[C@H](O)[C@@H](O)[C@@H]1O

The same reaction in each source database:
- MetaCyc: UDP-alpha-D-glucose + 1,1'-bis-valienamine => validienamycin + UDP + H+
- ModelSEED: UDP-glucose + 1,1'-bis-valienamine = UDP + validienamycin

Names: validoxylamine A glucosyltransferase
EC numbers: 2.4.1.338 (validoxylamine A glucosyltransferase)
Source identifiers: MetaCyc RXN-17382, ModelSEED rxn43326
MetaNetX MNXR143983
